KRT33B (keratin 33B)
Signalling relations curated in SPIKE. Organism: Homo sapiens.

Interacts with: YWHAG (Y2H) [PMID 17145710, 17353931]; DNPEP (IP) [PMID 17353931]; CDC20 (IP) [PMID 17353931]; BCL10 (Y2H) [PMID 17145710, 17353931]; ICA1 (Y2H) [PMID 17145710, 17353931]; PSMC4 (Y2H) [PMID 17145710, 17353931]; PLEKHJ1 (Y2H) [PMID 17145710, 17353931]; EFHD1 (IP) [PMID 17353931]